Pathway: N(7)-methylguanine-tRNA biosynthesis
Organism: Vibrio cholerae serotype O1 (strain ATCC 39315 / El Tor Inaba N16961)

Class: tRNA modification

Member: tRNA (guanine-N(7)-)-methyltransferase, gene trmB (VC_0453), UniProt Q9KUR2, EC 2.1.1.33
  guanosine(46) in tRNA + S-adenosyl-L-methionine = N(7)-methylguanosine(46) in tRNA + S-adenosyl-L-homocysteine [RHEA:42708]
  Function: Catalyzes the formation of N(7)-methylguanine at position 46 (m7G46) in tRNA.
  Evidence for the pathway: by sequence model
